C1b-C1b:O1a+*-*+X:C1b-C1b
KEGG reaction class RC01317 (atom-type changes at the reaction centre, the different atoms and the matched atoms)

Substrate-product pairs:
* 1,2-Dichloroethane / 2-Chloroethanol

Reactions:
* 1,2-Dichloroethane + H2O <=> 2-Chloroethanol + Hydrochloric acid (R05284)

Pathways:
* Chloroalkane and chloroalkene degradation (rn00625)
* Metabolic pathways (rn01100)
* Microbial metabolism in diverse environments (rn01120)

Orthologs:
* haloalkane dehalogenase [EC:3.8.1.5] (K01563)
